Target: MCM7+NPLOC4+UFD1+VCP
Organism: Homo sapiens
Identifier: complex of P33993_P55072_Q8TAT6_Q92890

Regulation collected from pathway and interaction resources:
Signalling regulators without a cited paper, each activates MCM7+NPLOC4+UFD1+VCP: MCM7+UBB [KEGG-MEDICUS]

Intercellular roles and location: intracellular